Complex: Amfr-Vcp-Ubxn1 complex
Organism: Mus musculus
Source: CORUM 5.0

Subunits:
Amfr
Ubxn1
Vcp